Receptor: TNFRSF 21/25 / CCR9
Organism: Homo sapiens

Ligands in cell-cell communication lists:
tumor necrosis factor (ligand) superfamily, member 15 (TNFSF15 / VEGI): listed by Kirouac 2010